Organism: Saccharomyces cerevisiae S288c
Source: YEASTRACT+
Targets: 1 genes: 0 with DNA binding evidence, 1 with expression evidence, 0 with both
Sign: positive means that the factor raises the gene's expression

R-SGA WT vs TF mutant (indirect evidence; Kahana-Edwin 2013, PMID 24236068). Strain S288c. Condition: diplod cells - minimal medium. Genes positively regulated (1):
IME1

Regulon: DIG2 regulon
Systematic name: YDR480W
Product: Dig2p
